One subsystem of OptFlux repository model iMH805_775, a genome-scale metabolic model of Saccharomyces cerevisiae: 15 reactions.

- FMN + H2O ⇌ Phosphate + Riboflavin in the extracellular. acid phosphatase, extracellular (secreted) (EC 3.1.3.2), no gene assigned. PMID 13405892.
- FMN + H2O ⇌ Phosphate + Riboflavin in the extracellular. acid phosphatase, extracellular (secreted) (EC 3.1.3.2), no gene assigned. PMID 13405892.
- D-Ribulose 5-phosphate ⇌ 3,4-dihydroxy-2-butanone 4-phosphate + Formate + H+ in the cytoplasm. 3,4-Dihydroxy-2-butanone-4-phosphate synthase (EC 4.1.99.12), no gene assigned. PMID 12595523.
- 4-(1-D-Ribitylamino)-5-aminouracil + 3,4-dihydroxy-2-butanone 4-phosphate ⇌ 6,7-Dimethyl-8-(1-D-ribityl)lumazine + 2 H2O + Phosphate in the cytoplasm. riboflavin synthase (EC 2.5.1.9), no gene assigned.
- 2 6,7-Dimethyl-8-(1-D-ribityl)lumazine ⇌ 4-(1-D-Ribitylamino)-5-aminouracil + Riboflavin in the cytoplasm. riboflavin synthase (EC 2.5.1.9), no gene assigned.
- ATP + Riboflavin ⇌ ADP + FMN + H+ in the cytoplasm. riboflavin kinase (EC 2.7.1.26), no gene assigned.
- ATP + FMN + H+ ⇌ FAD + Diphosphate in the cytoplasm. FMN adenylyltransferase (EC 2.7.7.2), no gene assigned.
- FMN + H+ + NADH ⇌ Reduced FMN + NAD+ in the cytoplasm. FMN reductase (EC 1.5.1.29), no gene assigned. PMID 15184374.
- FMN + H+ + NADPH ⇌ Reduced FMN + NADP+ in the cytoplasm. FMN reductase (EC 1.5.1.29), no gene assigned. PMID 15184374.
- 5-Amino-6-(5'-phosphoribitylamino)uracil + H2O ⇌ 4-(1-D-Ribitylamino)-5-aminouracil + Phosphate in the cytoplasm. pyrimidine phosphatase, no gene assigned.
- GTP + 3 H2O ⇌ 2,5-Diamino-6-hydroxy-4-(5'-phosphoribosylamino)-pyrimidine + Formate + 2 H+ + Diphosphate in the cytoplasm. GTP cyclohydrolase II (EC 3.5.4.25), no gene assigned.
- 2,5-Diamino-6-hydroxy-4-(5'-phosphoribosylamino)-pyrimidine + H+ + NADPH ⇌ 2,5-diamino-6-ribitylamino-4(3H)-pyrimidinone 5'-phosphate + NADP+ in the cytoplasm. 2,5-diamino-6-ribosylamino-4(3H)-pyrimidinone 5'-phosphate reductase (nadph) (EC 1.1.1.193), no gene assigned. PMID 9068650.
- 2,5-diamino-6-ribitylamino-4(3H)-pyrimidinone 5'-phosphate + H+ + H2O ⇌ 5-Amino-6-(5'-phosphoribitylamino)uracil + Ammonium in the cytoplasm. 2,5-diamino-6-ribitylamino-4(3H)-pyrimidinone 5'-phosphate deaminase, no gene assigned. PMID 9068650.
- ATP + Riboflavin ⇌ ADP + FMN + H+ in the mitochondrion. riboflavin kinase, mitochondrial (EC 2.7.1.26), no gene assigned.
- ATP + FMN + H+ ⇌ FAD + Diphosphate in the mitochondrion. FMN adenylyltransferase, no gene assigned.

Subsystem: Riboflavin Metabolism